Organism: Treponema pallidum subsp. pallidum (strain SS14)

Sub-pathway: D-ribose 5-phosphate from D-ribulose 5-phosphate (non-oxidative stage)
Step 1 of 1: Ribose-5-phosphate isomerase A, gene rpiA (TPASS_0616), UniProt B2S3K6, EC 5.3.1.6
  aldehydo-D-ribose 5-phosphate = D-ribulose 5-phosphate [RHEA:14657]
  Evidence for the pathway: by sequence model

Pathway: pentose phosphate pathway (carbohydrate degradation) in Treponema pallidum subsp. pallidum (strain SS14).
